Pathway figure: Schematic presentation of mechanisms of actions of CTS
Paper: Biomechanical signals upregulate myogenic gene induction in the presence or absence of inflammation. Ravi Chandran, et al. Am J Physiol Cell Physiol. ;293(1):C267-C276. PMC4950926, F6
Text mining of the figure suggests these Homo sapiens genes: IGF1, MYOD1, MYOG, TPM1

Caption: Schematic presentation of mechanisms of actions of CTS. CTS abrogates the actions of TNF-α-mediated inhibition of skeletal muscle differentiation (SMD). IGF-I (IGF1) stimulates muscle differentiation by activating the phosphoinositol 3-kinase (PI3K)-phosphatidylinositol (3,4,5)-trisphosphate (PIP3)-Akt pathway, triggering MyoD-MEF2 transactivational capacity. The expression and synergistic interaction of basic helix-loop-helix transcription factors, MYOD1 and MYOG, and the MEF2 family of proteins regulate sequential steps in myogenesis, resulting in the induction of muscle-restricted target genes such as MYHC, myosin light chains, and TPM1. On the contrary, TNF-α induces expression of proinflammatory molecules like NOS2A, TNF-α, and TNF-R1 via the NF-κB pathway and, in parallel, inhibits MYOD1 and MYOG expression and/or protein loss, consequently blocking the expression of muscle-specific proteins. CTS abrogates the TNF-α-induced expression of NOS2A synthesis (1), upregulates MYOD1 and MYOG induction (2), and activates the Akt pathway (3). Thus, mechanical signals, by inhibiting inflammation and upregulating skeletal muscle differentiation, act as potent reparative signals during inflammation. IGFR, IGF receptor.
